EC 4.1.1.17: ornithine decarboxylase (BRENDA) (part 4 of 10)
Reaction: L-ornithine = putrescine + CO2
Function in Mus musculus: enzyme residue Cys441 takes part in functionally significant side-chain interactions with an amino acid in this local neighbourhood. Cys441 is intolerant of positional change. Cys441 does not form an intramolecular disulfide bond [Takeuchi 2008b]; malfunction myeloid-specific deletion of Odc (OdcDELTAmye) provokes a marked increase in the response of mouse bone marrow-derived macrophages to M1 stimuli including Helicobacter pylori, Citrobacter rodentium, or lipopolysaccharides plus IFN-gamma, and to increased expression of M1 genes [Singh 2018]; metabolism ornithine decarboxylase (ODC) is the rate-limiting enzyme for polyamine biosynthesis [Singh 2018]; physiological function polyamine biosynthesis begins with the production of the biogenic amine, putrescine, which is produced by the enzyme ornithine decarboxylase (ODC1). Ornithine decarboxylase (ODC) is the rate-limiting enzyme for polyamine biosynthesis and restricts M1 macrophage activation in gastrointestinal infections. Ornithine decarboxylase in macrophages exacerbates colitis and promotes colitis-associated colon carcinogenesis by impairing M1 immune responses, role of macrophage ODC in colonic epithelial-driven inflammation, overview. ODC regulates the mucosal pro-inflammatory response during acute colitis, contribution of epithelial-derived ODC to the development of dextran sulfate sodium-induced colitis [Singh 2018]; physiological function (enzyme ODC is involved in polyamine biosynthesis and squamous cell carcinoma proliferation) [Chen 2006b]; malfunction (inhibiting ornithine decarboxylase using DL-alpha-difluromethylornithine in urogenital sinus (UGS) organ culture blocks the induction of prostatic buds by androgens, and significantly decreases expression of key prostate transcription factor, Nkx3.1, by androgens. DL-alpha-Difluromethylornithine also significantly decreases the expression of developmental regulatory gene Notch1. Other genes implicated in prostatic development, including Sox9, Wif1 and Srd5a2, are unaffected by the inhibitor. Inhibiting ornithine decarboxylase using pharmacologic agents such as alpha-difluromethylornithine or ablating Odc1 using a genetic approach renders pregnant mice unable to carry pups to term) [Gamat 2015]; metabolism (ornithine decarboxylase catalyzes the first and rate-limiting step in polyamine synthesis) [Gamat 2015]; physiological function (the first and rate-limiting step in polyamine synthesis is catalyzed by the enzyme ornithine decarboxylase which is encoded by the gene Odc1. Ornithine decarboxylase catalyzes the conversion of L-ornithine to putrescine. Ornithine decarboxylase activity is required for prostatic budding in the developing mouse prostate. Odc1 and polyamines are required for androgens to exert their effect in mediating prostatic bud induction, and are required for the expression of a subset of prostatic developmental regulatory genes including Notch1 and Nkx3.1. Testosterone administered to castrated male mice restores prostate secretory activity, whereas administering testosterone and the ornithine decarboxylase inhibitor DL-alpha-difluromethylornithine (DFMO) to castrated males does not restore prostate secretory activity, suggesting that polyamines are required for androgens to exert their effects) [Gamat 2015]
Function in Mus musculus: malfunction (myeloid-specific Odc deletion significantly increases gastric and colonic inflammation, respectively, and enhances M1 activation. Add-back of putrescine, the product of ODC, reverses the increased macrophage activation, indicating that ODC and putrescine are regulators of macrophage function. Odc-deficient macrophages have increased histone 3, lysine 4 (H3K4) monomethylation, and H3K9 acetylation, accompanied by decreased H3K9 di/trimethylation both in vivo and ex vivo in primary macrophages. These alterations in chromatin structure directly result in upregulated gene transcription, especially M1 gene expression. OdcDELTAmye mice have significantly increased histologic gastritis, but significantly decreased Helicobacter pylori burden after chronic infection. ODC deletion augments proinflammatory cytokine and chemokine production in vivo. ODC deletion in macrophages also enhances NLRP3-inflammasome activation. ODC deletion promotes histone modifications leading to euchromatin formation and transcription) [Hardbower 2017]; physiological function (ornithine decarboxylase (ODC) is the rate-limiting enzyme in polyamine metabolism. Ornithine decarboxylase regulates M1 macrophage activation and mucosal inflammation via histone modifications. Macrophage-derived ODC is a critical regulator of M1 macrophage activation during both Helicobacter pylori and Citrobacter rodentium infection. ODC in macrophages tempers antimicrobial, M1 macrophage responses during bacterial infections through histone modifications and altered euchromatin formation, leading to the persistence and pathogenesis of these organisms. ODC-driven histone modifications are essential for alterations in M1 macrophage activation) [Hardbower 2017]
Expression in Mus musculus: up-regulated (high expression in tumor cells) [Bera 2008]; up-regulated (ODC induction occurs irrespective of the endospores' germination capabilities and is more prominent in macrophages exposed to Bacillus anthracis endospores lacking lethal toxin) [Porasuphatana 2010]; up-regulated (single topical application of argemone oil (0.05-0.4 ml/mouse) or sanguinarine alkaloid (0.0015-0.012 mM/mouse) affords significant increase in ornithine decarboxylase activity and protein expression, the maximum induction of ODC activity (335%) occurs at 4 h with argemone oil, which comes down to 56% after 8h exposure time. Sanguinarine alkaloid shows 213% and 233% induction of ODC activity after 2 and 4 h, respectively. Maximum induction of ODC activity (7fold) occurs at 4 h after application of 12-O-tetradecanoyl phorbol myristate acetate and by 8 h the activity returns to the control level) [Ansari 2010]; ODC activity shows no significant alteration after exposure at an SAR of 2.5 W/kg for 1 h, no alteration of ODC activity is detected when L-929 cells are exposed to 217 Hz modulated GSM-900 MHz (wire-patch antenna) or GSM-1800 MHz (waveguides) [Billaudel 2009a]; down-regulated (Odc1 expression is decreased more than 60% in muscle from male muscle-specific androgen receptor knockout mice) [Lee 2011]; up-regulated (ornithine decarboxylase is upregulated by the androgen receptor in skeletal muscle. Muscle of adult male mice expresses high levels of Odc1 compared with age-matched females and younger males. Dihydrotestosterone increases Odc1 levels 2.7 and 1.6fold in skeletal muscle cell myoblasts after 12 and 24 h of treatment, respectively) [Lee 2011]; down-regulated (ornithine decarboxylase mRNA decreases in the prostate upon castration) [Gamat 2015]; up-regulated (ornithine decarboxylase mRNA increases in the prostate upon administration of androgens) [Gamat 2015]; determination of Odc mRNA levels in CD11b+ myeloid cells and CD11b- nonmyeloid cells from the gastric lamina propria of mice infected with Helicobacter pylori premouse Sydney strain 1 (PMSS1) for 48 h. Odc is not induced in CD11b- cells or gastric epithelial cells, and Odc mRNA levels are not altered in these cells derived from the Odcfl/fl and OdcDELTAmye mice [Hardbower 2017]
Localisation in Mus musculus: cytosol [Isomaa 1983, Park 2008, Bera 2008, Ansari 2010]
Source tissue in Mus musculus: myeloma cell (653-1) [Katz 1988]; epidermis [O'Brien 1986, Hayes 2014]; papilloma cell [O'Brien 1986]; brain [Laitinen 1986, Snapir 2008a]; kidney (2 enzyme forms) [Seely 1985]; kidney [Seely 1983, Persson 1983, Bera 2008]; kidney (of testosterone treated mouse. 13fold higher activity in male mice than that in females) [Isomaa 1983]; immunocytochemical localization of ornithine decarboxylase [Persson 1983]; autoradiographic localization [Zagon 1983]; NIH-3T3 cell (overexpression of constitutively active Ras12V results in up to 20fold increase of enzyme activity due to increase in enzyme transcription and translation) [Shantz 2004]; epidermis (epidermal cell line, induction of enzyme by 12-O-tetradecanoylphorbol-13-acetate. Induction is suppressed by polysaccharides from soybean and soybeans fermented with Phellinus igniarius or Agrocybe cylindracea) [Shon 2004]; kidney (hyperplastic and hypertrophic kidney, 80- to 1000fold increase in enzyme activity) [Fogel 2005]; adrenal gland (sexual dimorphism of the enzyme in the adrenal) [Bastida 2007]; adrenal weight, ODC activity, immunoreactivity, and corticosterone and aldosterone secretion are higher in female than in male mice, while orchidectomy brings the male parameters closer to the values of females, overview [Bastida 2007]; B-16 cell (melanoma cell line) [Shantz 2007]; L-1210 cell (leukemia cell line) [Shantz 2007]; Lewis lung carcinoma cell [Shantz 2007]; skin [Shantz 2007, Wei 2008b, Park 2008, Ansari 2010, Hayes 2014]; small cell lung carcinoma cell [Shantz 2007]; squamous cell carcinoma cell [Chen 2006a, Chen 2006b]; fibroblast [Hoeytoe 2007, Snapir 2008a, Hoeytoe 2008]; L-929 cell [Hoeytoe 2007, Billaudel 2009a]; A31N-ts20 cell (a Balb/c mice-derived mouse cell line) [Snapir 2008a]; NIH-3T3 cell [Snapir 2008a]; testis [Snapir 2008a]; keratinocyte (primary) [Wei 2008b]; L-929 cell (a fibroblast cell line) [Hoeytoe 2008]; blood [Bera 2008]; Ehrlich ascites carcinoma cell [Bera 2008]; sarcoma cell (S180 cells) [Bera 2008]; skeletal muscle [Bera 2008]; macrophage [Porasuphatana 2010]; RAW-264.7 cell [Porasuphatana 2010]; C2C12 cell [Lee 2011]; muscle [Lee 2011]; myoblast (Odc1 is expressed predominantly in proliferating myoblasts) [Lee 2011]; myotube [Lee 2011]; heart [Giordano 2012]; myocyte [Giordano 2012]; aorta thoracica [Kucharzewska 2010]; epidermal cell [Hayes 2014]; skin cancer cell [Hayes 2014]; colon colonic epithelial cells [Singh 2018]; epithelial cell [Singh 2018]
Source tissue in Mus musculus: macrophage M1 and M2 macrophages [Singh 2018]; embryo (ornithine decarboxylase protein is expressed in the urogenital sinus (UGS) epithelium of the male and female embryo prior to prostate development, and expression continues in prostatic epithelial buds as they emerge from the UGS) [Gamat 2015]; epithelium [Gamat 2015, Hardbower 2017]; ornithine decarboxylase co-localizes with vimentin in the developing urogenital sinus. Immunohistochemic localization analysis, overview [Gamat 2015]; prostate gland (ornithine decarboxylase protein is expressed in the epithelium of the ventral, dorsolateral and anterior lobes of the adult mouse prostate) [Gamat 2015]; gastric epithelial cell [Hardbower 2017]; macrophage (bone-marrow-derived macrophages) [Hardbower 2017]; myeloid cell line (CD11b+ myeloid cells and CD11b- nonmyeloid cells from the gastric lamina propria of mice infected with Helicobacter pylori premouse Sydney strain 1 (PMSS1) for 48 h) [Hardbower 2017]
Post-translational modification in Mus musculus: degradation of enzyme is accelerated antizyme extract as well as by Selenomonas ruminantium P22 protein, which is a counterpart of antizyme. Degradation occurs via 26S proteasome [Yamaguchi 2005]; rapid turnover of ODC is brought about by the 26S proteasome, the structure of the COOH-terminal region needed for rapid degradation, ubiquitination is not required for this degradation, antizyme increases the degradation of ODC by enhancing its interaction with the proteasome but does not increase the rate of proteasomal processing, NAD(P)H quinone oxidoreductase binds to the enzyme and stabilizes it, this interaction is disrupted with dicoumarol, it sensitizes ODC monomers to degradation by the 20S proteasome in a manner independent of both antizyme and ubiquitin, overview [Pegg 2006]; murine ODC (ornithine decarboxylase) is quickly degraded by the 26S proteasome in mammalian and fungal cells. Its degradation is independent of ubiquitin but requires a degradation signal composed of residues 425-461 at the ODC C-terminus, cODC (the last 37 amino acids of the ODC C-terminus). The presence of two essential elements in the degradation signal: the first consists of cysteine and alanine at residues 441 and 442 respectively, the second element is the C-terminus distal to residue 442. It has little or no sequence specificity, but is intolerant of insertions or deletions that alter its span. Reducing conditions, which preclude all well-characterized chemical reactions of the Cys441 thiol, are essential for in vitro degradation. The degradative function of Cys441 does not involve its participation in chemical reaction, instead, it functions within a structural element for recognition by the 26S proteasome. Rattus norvegicus AZ1-stimulated ODC degradation is conducted in reticulocyte lysate. The thiol group of Cys441 must be maintained in a reduced state to act as a recognition signal for the 26S proteasome, and does not act as a bonding partner with other residues [Takeuchi 2008b]
Variants in Mus musculus: C360A (mutation C360A 26fold reduces the specificity constant and 2fold decreases the Km) [Coleman 1993]; C360A (mutant enzyme C360A is completely resistant to inactivation by (R,R)-delta-methyl-alpha-acetylenicputrescine and is much less sensitive than the wild type enzyme to alpha-monofluoromethyldehydromethylornithine) [Coleman 1993]; C70S (mutant enzyme C70S has a 2fold increased Km-value) [Coleman 1993]; K69A (mutant enzyme K69A shows a changed spectrum and a 550fold decrease in the turnover/Km value) [Coleman 1993]; K69/C360A (expression in Mus musculus) [Shantz 2002]; transgenic mice overexpressing ODC in hair follicle keratinocytes using keratin promotors are much more sensitive than littermate controls to DMBA-induced carcinogenesis, and do not require treatment with a tumor promoter to develop tumors, overview [Shantz 2007]; C441S (the isosteric alteration of the enzyme completely stabilizes ODC even in the presence of excess antizyme) [Pegg 2006]; construction of enzyme overexpressing and enzyme-deficient transgenic mice, deletion of the 5 terminal residues 457-461 also stabilizes ODC but to a lesser extent than removing the terminal 37 residues or mutation of Cys441 [Pegg 2006]; A457W (site-directed mutagenesis, the mutation does not stabilize ODC) [Takeuchi 2008a]; C441A (construction of a duplicated cODC, from fusing ODC to a tandem cODC-cODCC441A at its C-terminus, with the first ODC copy being wild-type including a wild-type Cys441, and the distal C-terminal copy of cODC carrying mutation C441A) [Takeuchi 2008a]; construction of several truncated enzyme mutants, mutant protein stabilities, overview [Takeuchi 2008a]; S456A (site-directed mutagenesis, the mutation does not stabilize ODC) [Takeuchi 2008a]; construction of ODC-overexpressing K6/ODC transgenic mice in which a keratin 6 promoter directs the expression of ODC to the outer root sheath cells of hair follicles in the skin. Although elevated levels of ODC and polyamines stimulate proliferation of keratinocytes, mutant Ker/ODC cells undergo apoptotic cell death within days of primary culture unlike wild-type Ker/Norm cells that continue to proliferate. Ker/ODC also displays increased generation of H2O2, acroleinlysine conjugates, and protein oxidation products as well as polyamine-dependent DNA damage, phenotype, overview [Wei 2008b]; establishment of an embryonic stem cell clone with disrupted Azin1 gene by the gene trap technique, construction of a mutant mouse line using these trapped embryonic stem cells. Homozygous mutant mice die at P0 with abnormal liver morphology, deletion of Azin1 in homozygous mice results in the degradation of ODC, and reduced the biosynthesis of putrescine and spermidine, genotype and phenotype, overview [Tang 2009]
Variants in Mus musculus: A123S (mutation in a conserved residue of the antizyme-binding region, mutant is somehow more resistant to degradation than wild-type. About 130% of wild-type activity) [Ramos-Molina 2013]; E138A (mutation in a conserved residue of the antizyme-binding region, mutant is degraded as efficientlyas wild-type. Almost complete loss of activity. Mutation diminishes the formation of enzyme dimers) [Ramos-Molina 2013]; E138A/L139S (mutation prevents the degradation by the proteasome, complete loss of activity. Mutation diminishes the formation of enzyme dimers) [Ramos-Molina 2013]; K115A (mutation in a conserved residue of the antizyme-binding region. About 30 of wild-type activity. Mutation diminishes the formation of enzyme dimers) [Ramos-Molina 2013]; K115A/K141A (degradation by the proteasome occurs with similar efficiency as for wild-type. About 10% of wild-type activity. Mutation diminishes the formation of enzyme dimers) [Ramos-Molina 2013]; K141A (mutation in a conserved residue of the antizyme-binding region. About 25% of wild-type activity) [Ramos-Molina 2013]; L139A (mutation in a conserved residue of the antizyme-binding region, mutant is resistant to degradation. About 15% of wild-type activity. Mutation diminishes the formation of enzyme dimers) [Ramos-Molina 2013]; L139S (mutation in a conserved residue of the antizyme-binding region, mutant is resistant to degradation. Almost complete loss of activity) [Ramos-Molina 2013]; in ODC-ER transgenic mice, in which an involucrin promoter directs the expression of the inducible ODC cDNA fused in frame to a 4-hydroxytamoxifen (4OHT)-responsive mutant estrogen receptor ligand binding domain to the suprabasal epidermis, elevated expression of ornithine decarboxylase (ODC), the regulatory enzyme in polyamine biosynthesis, targeted to the epidermis is sufficient to promote skin tumor development following a single subthreshold dose of dimethylbenz(a)anthracene (DMBA). ODC-ER transgenic mice and their normal littermates have been backcrossed into either the FVB or C57Bl/6 background for at least 10 generations. An inducible Cre-activated bi-transgenic mouse system is used to track hair follicle bulge stem cells and their progeny. K15-CrePR1 transgenic mice, that express CrePR1 under the control of a keratin 15 (K15) promoter, are generated to target expression of genes to the adult epidermal stem cells located in the hair follicle bulge cells. K15-CrePR1 transgenic mice are crossed with Cre-responsive R26R transgenic mice, that express lacZ under the control of a ubiquitous promoter, after Cre-mediated removal of an inactivating sequence. The resulting K15-CrePR1-R26R bitransgenic mice are treated topically with RU486 to induce expression of lacZ in the bulge stem cells of the skin. Polyamine oxidase inhibitor MDL72527 is applied. MDL72527 treatment increases skin tumor growth and conversion to carcinomas in DMBA-initiated ODC-ER mice, overview [Hayes 2014]
Variants in Mus musculus: A457W (site-directed mutagenesis, the mutation does not stabilize the enzyme) [Takeuchi 2008b]; C441A (site-directed mutagenesis, the mutation stabilizes the enzyme but also profoundly reduces its activity) [Takeuchi 2008b]; C441A/A442C (site-directed mutagenesis, swapping the cysteine residue with either of the two adjacent residues stabilizes ODC, reducing degradation from 25% to less than 5% in each case) [Takeuchi 2008b]; purified [35S]methionine-labeled recombinant His6-TEV (tobacco etch virus)-FLAG-ODC is generated and degraded in vitro [Takeuchi 2008b]; S440C/C441S (site-directed mutagenesis, swapping the cysteine residue with either of the two adjacent residues stabilizes ODC, reducing degradation from 25% to less than 5% in each case. The stabilization of ODC by the C441S mutation implies that the hydroxy group cannot replicate the functional properties of the thiol of Cys441) [Takeuchi 2008b]; S456A (site-directed mutagenesis, the mutation does not stabilize the enzyme) [Takeuchi 2008b]; construction of myeloid-specific Odc deletion mutant mice (OdcDELTAmye). Increased mRNA expression of Nos2, Tnfa, Il1b, Il12a, Ccl5 and Cxcl10 is demonstrated in dextran sulfate sodium-treated OdcDELTAmye versus Odcfl/fl mice, while expression levels of the M2 markers, Arg1 and Chil3, are comparable in colonic tissues of dextran sulfate sodium-treated Odcfl/fl and OdcDELTAmye mice. OdcDELTAmye mice are protected from colitis-associated carcinogenesis [Singh 2018]; Odc knockdown in myeloid cells, generation of mutant mice with a myeloid-specific deletion of gene Odc, by crossing C57BL/6 Odcfl/fl mice with myeloid-specific LysMcre/cre driver mice, yielding the OdcDELTAmye mice [Hardbower 2017]
Subunits in Mus musculus: 2 protein bands detected in SDS-PAGE, MW 52000 and MW 54000 [Kitani 1988]; x * 53000, SDS-PAGE [Laitinen 1986]; dimer (2 * 53000) [Seely 1983]; monomer (1 * 50000, SDS-PAGE, the enzyme exists as monomer at high salt concentrations and in polymeric form at low salt concentrations) [Baby 1991]; x * 51000, immunoblot [Shantz 2002]; dimer (antizyme binds to the monomeric form of ODC, preventing formation of the enzymatically active homodimer, and then targets ODC for degradation) [Shantz 2007]
Molecular weight in Mus musculus: 57000 Da (gel filtration) [Kitani 1988]; 110000 Da (gel filtration in presence of 0.25 M NaCl) [Kitani 1988]; 53000 Da (x * 53000, SDS-PAGE) [Laitinen 1986]; 53000 Da (2 * 53000) [Seely 1983]; 100000 Da [Seely 1983]; 50000 Da (1 * 50000, SDS-PAGE, the enzyme exists as monomer at high salt concentrations and in polymeric form at low salt concentrations) [Baby 1991]; 55000 Da (gel filtration in presence of 0.1 M NaCl) [Baby 1991]; 170000 Da (gel filtration in absence of NaCl) [Baby 1991]; 51000 Da (x * 51000, immunoblot) [Shantz 2002]
pH optimum in Mus musculus: 7.2 (assay at) [Bastida 2007]; 7.4 (assay at) [Hoeytoe 2007, Hoeytoe 2008]
Temperature optimum in Mus musculus: 37 °C (assay at) [Bastida 2007, Hoeytoe 2007, Hoeytoe 2008]
Stability in Mus musculus: formation of inactive forms in the absence of thiol-reducing agents [Seely 1985]; the wild type form of ODC has an extremely short half life of 20-30 min, and its degradation is mediated by antizyme, which binds to the monomeric form of ODC, preventing formation of the enzymatically active homodimer, and then targets ODC for degradation [Shantz 2007]; NAD(P)H quinone oxidoreductase binds to the enzyme and stabilizes it [Pegg 2006]; ODC initiates the polyamine biosynthetic pathway, rapid turnover of ODC is brought about by the 26S proteasome, ubiquitination is not required for this degradation, antizyme increases the degradation of ODC by enhancing its interaction with the proteasome but does not increase the rate of proteasomal processing [Pegg 2006]; mouse ODC is quickly degraded by the 26S proteasome in mammalian and fungal cells [Takeuchi 2008a]
Storage in Mus musculus: -40°C, 25 mM Tris-HCl, pH 7.5, 0.1 mM EDTA, 2.5 mM dithiothreitol, 0.02% Brij 35 [Seely 1983]
Crystal structure in Mus musculus: crystals of truncated ODC at 1.6 A resolution, 0.01 mM of silica hydrogel on a microbridge, sitting within a 3.25 ml well containing 1 ml 10% polyethylene glycol is gently covered with 0.01 ml 26% polyethylene glycol 3350, the microbridge is transferred to a well containing 1 ml 26% polyethylene glycol 3350, protein solution containing 12 mg/ml ODC, 2.5 mM dithiothreitol, 1 mM EDTA is added to the microbridge and the well is sealed with tape, plate is left undisturbed in the dark at room temperature for 2 weeks [Kern 1999]
Cloning in Mus musculus: expression in Escherichia coli [Poulin 1992]; wild type and mutant enzymes C360A, K69A, and C70S [Poulin 1992]; expression of ODC dominant-negative mutant K69/C360A in Mus musculus [Shantz 2002]; Myc plays a role in transcription of ODC, transcriptional regulation, overview [Pegg 2006]; mutated ODC is in vitro transcribed and translated in reticulocyte lysate, expression of His-tagged ODC fused to the human dihydrofolate reductase, DHFR, in Escherichia coli [Takeuchi 2008a]; ODC expression analysis [Park 2008]; expressed in Escherichia coli BL21(DE3) cells [Cohavi 2009]; expressed in Datura innoxia [Singh 2011]; gene Odc1, site-directed mutated ODC is in vitro transcribed and translated in reticulocyte lysate, recombinant expression of His-tagged wild-type enzyme, point mutants, and mutant His6-TEV (tobacco etch virus)-FLAG-ODC construct in Escherichia coli [Takeuchi 2008b]; gene Odc, real-time PCR enzyme expression analysis [Hardbower 2017]
Purification in Mus musculus: enzyme occurs mainly in an inactivated form and is activated during purification [Laitinen 1986]; Q Sepharose column chromatography, HiTrap Q column chromatography, and Sephadex R75 gel filtration [Cohavi 2009]; recombinant His-tagged wild-type an dmutant enzymes from Escherichia coli [Takeuchi 2008b]
Application in Mus musculus: medicine (after induction of regenerative hyperplasia or renal hypertrophy by administration of folates or testosterone resp., enzyme activity increases 80- to 1000fold in enzyme activity) [Fogel 2005]; pharmacology (the enzyme is a target in the combination therapy with 2-difluoromethylornithine and a polyamine transport inhibitor MQT 1426, i.e. D-Lys-spermine, against murine squamous cell carcinoma, overview) [Chen 2006a]; medicine (targeting both polyamine biosynthesis via ODC through 2-difluoromethylornithine and polyamine transport through MQT 1426 from the tumor microenvironment enhances the efficacy of polyamine-based therapy in this mouse model of squamous cell carcinoma, overview) [Chen 2006b]
Names used in Mus musculus: ODC [Shantz 2002, Svechnikov 2001, Kern 1999, Bastida 2007, Shantz 2007, Chen 2006a, Hoeytoe 2007, Pegg 2006, Takeuchi 2008a, Snapir 2008a, Wei 2008b, Tang 2009, Park 2008, Ivanov 2008, Bera 2008, Porasuphatana 2010, Ansari 2010, Billaudel 2009a, Cohavi 2009, Ivanov 2010, Tokuhiro 2009, Singh 2011, Lee 2011, Giordano 2012, Kucharzewska 2010]; ODC [Hayes 2014, Takeuchi 2008b, Singh 2018, Chen 2006b, Gamat 2015, Hardbower 2017]; ornithine decarboxylase [Bera 2008]; ODC1 [Takeuchi 2008b, Singh 2018]

References:
[Katz 1988] Katz, A.; Kahana, C. Isolation and characterization of the mouse ornithine decarboxylase gene (1988), J. Biol. Chem., 263, 7604-7609.
[Kitani 1988] Kitani, T.; Fujisawa, H. Molecular properties of ornithine decarboxylase from mouse kidney. Detailed comparison with those of the enzyme from rat liver (1988), J. Biochem., 103, 547-553.
[O'Brien 1986] O'Brien, T.G.; Madara, T.; Pyle, J.A.; Holmes, M. Ornithine decarboxylase from mouse epidermis and epidermal papillomas: differences in enzymatic properties and structure (1986), Proc. Natl. Acad. Sci. USA, 83, 9448-9452.
[Laitinen 1986] Laitinen, P.H.; Hietala, O.A.; Pulkka, A.E.; Pajunen, A.E.I. Purification of mouse brain ornithine decarboxylase reveals its presence as an inactive complex with antizyme (1986), Biochem. J., 236, 613-616.
[Seely 1985] Seely, J.E.; Persson, L.; Sertich, G.J.; Pegg, A.E. Comparison of ornithine decarboxylase from rat liver, rat hepatoma and mouse kidney (1985), Biochem. J., 226, 577-586.
[Seely 1983] Seely, J.E.; Pegg, A.E. Ornithine decarboxylase (mouse kidney) (1983), Methods Enzymol., 94, 158-161.
[Isomaa 1983] Isomaa, V.V.; Pajunen, A.E.I.; Bardin, C.W.; Jaenne, O.A. Ornithine decarboxylase in mouse kidney. Purification, characterization, and radioimmunological determination of the enzyme protein (1983), J. Biol. Chem., 258, 6735-6740.
[Poulin 1992] Poulin, R.; Lu, L.; Ackermann, B.; Bey, P.; Pegg, A.E. Mechanism of the irreversible inactivation of mouse ornithine decarboxylase by a alpha-difluoromethylornithine. Characterization of sequences at the inhibitor and coenzyme binding sites (1992), J. Biol. Chem., 267, 150-158.
[Coleman 1993] Coleman, C.S.; Stanley, B.A.; Pegg, A.E. Effect of mutations at active site residues on the activity of ornithine decarboxylase and its inhibition by active site-directed irreversible inhibitors (1993), J. Biol. Chem., 268, 24572-24579.
[Baby 1991] Baby, T.G.; Hayashi, S. Hepatic ornithine decarboxylase from the frog, Rana negromaculata: dietary induction, purification and some properties (1991), Comp. Biochem. Physiol. B, 99, 151-156.
[Persson 1983] Persson, L.; Rosengren, E.; Sundler, F.; Uddman, R. Immunocytochemical localization of ornithine decarboxylase (1983), Methods Enzymol., 94, 166-169.
[Zagon 1983] Zagon, I.S.; Seely, J.E.; Pegg, A.E. Autoradiographic localization of ornithine decarboxylase (1983), Methods Enzymol., 94, 169-176.
[Shantz 2002] Shantz, L.M.; Guo, Y.; Sawicki, J.A.; Pegg, A.E.; O'Brien, T.G. Overexpression of a dominant-negative ornithine decarboxylase in mouse skin: effect on enzyme activity and papilloma formation (2002), Carcinogenesis, 23, 657-664.
[Svechnikov 2001] Svechnikov, K.; Ritzen, E.M.; Holst, M. Androgen and estrogen stimulation of ornithine decarboxylase activity in mouse kidney (2001), J. Steroid Biochem. Mol. Biol., 75, 329-333.
[Kern 1999] Kern, A.D.; Oliveira, M.A.; Coffino, P.; Hackert, M.L. Structure of mammalian ornithine decarboxylase at 1.6 A resolution: stereochemical implications of PLP-dependent amino acid decarboxylases (1999), Structure Fold. Des., 7, 567-581.
[Shantz 2004] Shantz, L.M. Transcriptional and translational control of ornithine decarboxylase during Ras transformation (2004), Biochem. J., 377, 257-264.
[Shon 2004] Shon, Y.H.; Nam, K.S. Inhibition of cytochrome P450 isozymes and ornithine decarboxylase activities by polysaccharides from soybeans fermented with Phellinus igniarius or Agrocybe cylindracea (2004), Biotechnol. Lett., 26, 159-163.
[Fogel 2005] Fogel, W.A.; Dudkowska, M.; Wagner, W.; Grzelakowska-Sztabert, B.; Manteuffel-Cymborowska, M. Ornithine and histidine decarboxylase: Activities in hypertrophic and hyperplastic mouse kidney (2005), Inflamm. Res., 54, S62-S63.
[Yamaguchi 2005] Yamaguchi, Y.; Takatsuka, Y.; Matsufuji, S.; Murakami, Y.; Kamio, Y. Characterization of a counterpart to mammalian ornithine decarboxylase antizyme in prokaryotes (2005), J. Biol. Chem., 281, 3995-4001.
[Bastida 2007] Bastida, C.M.; Cremades, A.; Castells, M.T.; Lopez-Contreras, A.J.; Lopez-Garcia, C.; Sanchez-Mas, J.; Penafiel, R. Sexual dimorphism of ornithine decarboxylase in the mouse adrenal: influence of polyamine deprivation on catecholamine and corticoid levels (2007), Am. J. Physiol. Endocrinol. Metab., 292, E1010-E1017.
[Shantz 2007] Shantz, L.M.; Levin, V.A. Regulation of ornithine decarboxylase during oncogenic transformation: mechanisms and therapeutic potential (2007), Amino Acids, 33, 213-223.
[Chen 2006a] Chen, Y.; Weeks, R.S.; Burns, M.R.; Boorman, D.W.; Klein-Szanto, A.; OBrien, T.G. Combination therapy with 2-difluoromethylornithine and a polyamine transport inhibitor against murine squamous cell carcinoma (2006), Int. J. Cancer, 118, 2344-2349.
[Hoeytoe 2007] Hoeytoe, A.; Juutilainen, J.; Naarala, J. Ornithine decarboxylase activity is affected in primary astrocytes but not in secondary cell lines exposed to 872 MHz RF radiation (2007), Int. J. Radiat. Biol., 83, 367-374.
[Pegg 2006] Pegg, A.E. Regulation of ornithine decarboxylase (2006), J. Biol. Chem., 281, 14529-14532.
[Takeuchi 2008a] Takeuchi, J.; Chen, H.; Hoyt, M.A.; Coffino, P. Structural elements of the ubiquitin-independent proteasome degron of ornithine decarboxylase (2008), Biochem. J., 410, 401-407.
[Snapir 2008a] Snapir, Z.; Keren-Paz, A.; Bercovich, Z.; Kahana, C. ODCp, a brain- and testis-specific ornithine decarboxylase paralogue, functions as an antizyme inhibitor, although less efficiently than AzI1 (2008), Biochem. J., 410, 613-619.
[Wei 2008b] Wei, G.; DeFeo, K.; Hayes, C.S.; Woster, P.M.; Mandik-Nayak, L.; Gilmour, S.K. Elevated ornithine decarboxylase levels activate ataxia telangiectasia mutated-DNA damage signaling in normal keratinocytes (2008), Cancer Res., 68, 2214-2222.
[Tang 2009] Tang, H.; Ariki, K.; Ohkido, M.; Murakami, Y.; Matsufuji, S.; Li, Z.; Yamamura, K. Role of ornithine decarboxylase antizyme inhibitor in vivo (2009), Genes Cells, 14, 79-87.
[Hoeytoe 2008] Hoeytoe, A.; Sokura, M.; Juutilainen, J.; Naarala, J. Radiofrequency radiation does not significantly affect ornithine decarboxylase activity, proliferation, or caspase-3 activity of fibroblasts in different physiological conditions (2008), Int. J. Radiat. Biol., 84, 727-733.
[Park 2008] Park, J.H.; Lee, C.K.; Hwang, Y.S.; Park, K.K.; Chung, W.Y. Hemin inhibits cyclooxygenase-2 expression through nuclear factor-kappa B activation and ornithine decarboxylase expression in 12-O-tetradecanoylphorbol-13-acetate-treated mouse skin (2008), Mutat. Res., 642, 68-73.
[Ivanov 2008] Ivanov, I.P.; Loughran, G.; Atkins, J.F. uORFs with unusual translational start codons autoregulate expression of eukaryotic ornithine decarboxylase homologs (2008), Proc. Natl. Acad. Sci. USA, 105, 10079-10084.
[Bera 2008] Bera, S.; Wallimann, T.; Ray, S.; Ray, M. Enzymes of creatine biosynthesis, arginine and methionine metabolism in normal and malignant cells (2008), FEBS J., 275, 5899-5909.
[Porasuphatana 2010] Porasuphatana, S.; Cao, G.L.; Tsai, P.; Tavakkoli, F.; Huwar, T.; Baillie, L.; Cross, A.S.; Shapiro, P.; Rosen, G.M. Bacillus anthracis endospores regulate ornithine decarboxylase and inducible nitric oxide synthase through ERK1/2 and p38 mitogen-activated protein kinases (2010), Curr. Microbiol., 61, 567-573.
[Ansari 2010] Ansari, K.M.; Das, M. Skin tumor promotion by argemone oil/alkaloid in mice: evidence for enhanced cell proliferation, ornithine decarboxylase, cyclooxygenase-2 and activation of MAPK/NF-kappaB pathway (2010), Food Chem. Toxicol., 48, 132-138.
[Billaudel 2009a] Billaudel, B.; Taxile, M.; Ruffie, G.; Veyret, B.; Lagroye, I. Effects of exposure to DAMPS and GSM signals on ornithine decarboxylase (ODC) activity: I. L-929 mouse fibroblasts (2009), Int. J. Radiat. Biol., 85, 510-518.
[Cohavi 2009] Cohavi, O.; Tobi, D.; Schreiber, G. Docking of antizyme to ornithine decarboxylase and antizyme inhibitor using experimental mutant and double-mutant cycle data (2009), J. Mol. Biol., 390, 503-515.
[Ivanov 2010] Ivanov, I.P.; Firth, A.E.; Atkins, J.F. Recurrent emergence of catalytically inactive ornithine decarboxylase homologous forms that likely have regulatory function (2010), J. Mol. Evol., 70, 289-302.
[Tokuhiro 2009] Tokuhiro, K.; Isotani, A.; Yokota, S.; Yano, Y.; Oshio, S.; Hirose, M.; Wada, M.; Fujita, K.; Ogawa, Y.; Okabe, M.; Nishimune, Y.; Tanaka, H. OAZ-t/OAZ3 is essential for rigid connection of sperm tails to heads in mouse (2009), PLoS Genet., 5, e1000712.
[Singh 2011] Singh, A.; Nirala, N.; Das, S.; Narula, A.; Rajam, M.; Srivastava, P. Overexpression of odc (ornithine decarboxylase) in Datura innoxia enhances the yield of scopolamine (2011), Acta Physiol. Plant., 2011, 1-7.
[Lee 2011] Lee, N.K.; Skinner, J.P.; Zajac, J.D.; MacLean, H.E. Ornithine decarboxylase is upregulated by the androgen receptor in skeletal muscle and regulates myoblast proliferation (2011), Am. J. Physiol. Endocrinol. Metab., 301, E172-E179.
[Giordano 2012] Giordano, E.; Hillary, R.A.; Vary, T.C.; Pegg, A.E.; Sumner, A.D.; Caldarera, C.M.; Zhang, X.Q.; Song, J.; Wang, J.; Cheung, J.Y.; Shantz, L.M. Overexpression of ornithine decarboxylase decreases ventricular systolic function during induction of cardiac hypertrophy (2012), Amino Acids, 42, 507-518.
[Kucharzewska 2010] Kucharzewska, P.; Welch, J.E.; Svensson, K.J.; Belting, M. Ornithine decarboxylase and extracellular polyamines regulate microvascular sprouting and actin cytoskeleton dynamics in endothelial cells (2010), Exp. Cell Res., 316, 2683-2691.
[Ramos-Molina 2013] Ramos-Molina, B.; Lambertos, A.; Lopez-Contreras, A.J.; Penafiel, R. Mutational analysis of the antizyme-binding element reveals critical residues for the function of ornithine decarboxylase (2013), Biochim. Biophys. Acta, 1830, 5157-5165.
[Hayes 2014] Hayes, C.; DeFeo-Mattox, K.; Woster, P.; Gilmour, S. Elevated ornithine decarboxylase activity promotes skin tumorigenesis by stimulating the recruitment of bulge stem cells but not via toxic polyamine catabolic metabolites (2014), Amino Acids, 46, 543-552 .
[Takeuchi 2008b] Takeuchi, J.; Chen, H.; Hoyt, M.A.; Coffino, P. Structural elements of the ubiquitin-independent proteasome degron of ornithine decarboxylase (2008), Biochem. J., 410, 401-407 .
[Singh 2018] Singh, K.; Coburn, L.A.; Asim, M.; Barry, D.P.; Allaman, M.M.; Shi, C.; Washington, M.K.; Luis, P.B.; Schneider, C.; Delgado, A.G.; Piazuelo, M.B.; Cleveland, J.L.; Gobert, A.P.; Wilson, K.T. Ornithine decarboxylase in macrophages exacerbates colitis and promotes colitis-associated colon carcinogenesis by impairing M1 immune responses (2018), Cancer Res., 78, 4303-4315 .
[Chen 2006b] Chen, Y.; Weeks, R.S.; Burns, M.R.; Boorman, D.W.; Klein-Szanto, A.; O'Brien, T.G. Combination therapy with 2-difluoromethylornithine and a polyamine transport inhibitor against murine squamous cell carcinoma (2006), Int. J. Cancer, 118, 2344-2349 .
[Gamat 2015] Gamat, M.; Malinowski, R.L.; Parkhurst, L.J.; Steinke, L.M.; Marker, P.C. Ornithine decarboxylase activity is required for prostatic budding in the developing mouse prostate (2015), PLoS ONE, 10, e0139522 .
[Hardbower 2017] Hardbower, D.M.; Asim, M.; Luis, P.B.; Singh, K.; Barry, D.P.; Yang, C.; Steeves, M.A.; Cleveland, J.L.; Schneider, C.; Piazuelo, M.B.; Gobert, A.P.; Wilson, K.T. Ornithine decarboxylase regulates M1 macrophage activation and mucosal inflammation via histone modifications (2017), Proc. Natl. Acad. Sci. USA, 114, E751-E760 .